decamethrin
Cricetinae, Comparative Toxicogenomics Database, MeSH C017180

Decamethrin results in increased expression of mRNA:
- DDIT3 (PMID 19013231)
